Reaction: ATP + L-Lysine + beta-Alanine <-> Diphosphate + AMP + beta-Alanyl-L-lysine (SABIO-RK)